Curated chemical-gene interactions, Comparative Toxicogenomics Database
Organism: Macaca mulatta

Interactions in context:
- MGMT protein affects the susceptibility to [Temozolomide co-treated with the compound] (PMID 19509470)

Compound: O(6)-benzylguanine (MeSH C064976)
